penicillin breakdown in an organism that the file does not name
Subsystem of OptFlux repository model iCA1273, a genome-scale metabolic model of an organism that the file does not name. It holds 3 reactions and 5 genes.

1. Penicillin transport via outer membrane porin (PENGt1)
   Penicillin G [extra_organism] <-> Penicillin G [periplasm]
   Genes: ECW_m0355 or ECW_m1039 or ECW_m1509 or ECW_m2416

2. Penicillin Amidase (PENAM), EC 3.5.1.11
   Penicillin G + H2O <-> Phenylacetic acid + 6 Aminopenicillanic acid  (periplasm)
   Genes: ECW_m4700

3. 6 aminopenicillanic acid transport via outer membrane porin (6APAt1)
   6 Aminopenicillanic acid [extra_organism] <-> 6 Aminopenicillanic acid [periplasm]
   Genes: ECW_m0355 or ECW_m1039 or ECW_m1509 or ECW_m2416

Genes: ECW_m0355, ECW_m1039, ECW_m1509, ECW_m2416, ECW_m4700